Caption: Gene organization and predicted pathway for siderophore biosynthesis and transport in R. similis LaBioMMi 1217. (A) Schematic representation of the organization of siderophore biosynthesis genes in the R. similis LaBioMMi 1217 genome. In contig JAZDCV010000005.1, the sidA gene (805,352–806,749 bp) is located in isolation at one end, followed by a large intergenic region (approximately 740 kb, indicated by the axis break) preceding a gene cluster containing sidD, sidF, sidL, and sidH (1,547,857–1,554,417 bp). The arrow direction indicates gene orientation: sidA on the forward strand (+) and the others on the reverse strand (−). (B) Proposed biosynthetic pathway inferred from genome mining data for iron metabolism in R. similis LaBioMMi 1217, culminating in the production of siderophores. The colored rectangles indicate the proteins encoded by sidA, sidC, sidD, sidF, sidH, sidI, and sidL genes. (*) The gene encoding sidC was detected with a percent identity below the 40% cutoff. (**) Ferrichrome C detected by LC–MS/MS
Paper: Fungal–Mineral
Interaction: Astrobiology Insights
from Iron-Rich Mineral Alteration by an Extremophile Black Fungus. Alef dos Santos, et al. JACS Au. 2025 Dec 15;6(1). PMC12848704, F3
Pathway figure: Gene organization and predicted pathway for siderophore biosynthesis and transport in R
